Phospholipid metabolism in Edwardsiella ictaluri (strain 93-146)

Class: Lipid metabolism

Member: Glycerol-3-phosphate acyltransferase, gene plsY (NT01EI_0528), UniProt C5BHG2, EC 2.3.1.275
  an acyl phosphate + sn-glycerol 3-phosphate = a 1-acyl-sn-glycero-3-phosphate + phosphate [RHEA:34075]
  Location: Cell inner membrane; Multi-pass membrane protein
  Evidence for the pathway: by sequence model
